Automatic matches of the figure's words to Homo sapiens gene names (unchecked): TNF, RIPK1, TRADD, OTULIN, MYD88, TRAF2, IRAK4, IRAK1, TRAF6, TAB2, TAB1

Caption: Disease-associated enzymes involving TNF and IL-1 pathways leading to NF-κB activationRed proteins are involved in TNF and blue in IL-1 signalling. Purple indicates a shared pathway. Known relopathies marked with lightning symbol. Ubiquitin ligase activity indicated by dotted lines, deubiquitinase activity by scissor symbols. A20: TNF-induced protein 3; cIAPs: cellular inhibitor of apoptosis proteins; HOIL-1L: haem-oxidized IRP2 ubiquitin ligase 1L; HOIP: HOIL-1 interacting protein; IκBa: NF-κB inhibitor α; IKKα/b: inhibitor of NF-κB kinase a/b; IRAK 4/1: IL-1 receptor-associated kinase 4/1; MyD88: myeloid differentiation primary gene 88; NEMO: NF-κB essential modulator; NF-κB: nuclear factor kappa-light-chain-enhancer of activated B cells; OTULIN: ovarian tumor (OTU) deubiquitinase with linear linkage specificity; RIPK1: receptor-interacting serine/threonine protein kinase 1; SHARPIN: SHANK-associated RH-domain-interacting protein; TAB1/2/3: TAK binding protein 1/2/3; TAK1: TGF-β activated kinase 1; TNFR: TNF receptor; TRADD: TNF receptor-associated death domain; TRAF2: TNF receptor-associated factor 2; TRAF6: TNFR-associated factor 6.
Paper: Hereditary systemic autoinflammatory diseases and Schnitzler’s syndrome. Mark Kacar, et al. Rheumatology (Oxford). 2019 Nov;58(Suppl 6):vi31-vi43. PMC6878846, F1
Pathway figure: Hereditary systemic autoinflammatory diseases and Schnitzler’s syndrome
